evodiamine
Rattus norvegicus, Comparative Toxicogenomics Database, MeSH C049639

Interactions in context:
- evodiamine inhibits the reaction [TGFB1 protein results in increased expression of ACTA2 protein] (PMID 28303407)
- evodiamine inhibits the reaction [TGFB1 protein results in increased phosphorylation of and results in increased activity of AKT1 protein] (PMID 28303407)
- evodiamine inhibits the reaction [Uric Acid results in increased expression of and results in increased cleavage of CASP1 protein] (PMID 37555854)
- evodiamine inhibits the reaction [TGFB1 protein results in increased expression of CCN2 protein] (PMID 28303407)
- evodiamine inhibits the reaction [TGFB1 protein results in increased expression of COL1A2 protein] (PMID 28303407)
- evodiamine inhibits the reaction [TGFB1 protein results in increased expression of COL3A1 protein] (PMID 28303407)
- evodiamine inhibits the reaction [TGFB1 protein results in increased expression of FN1 protein] (PMID 28303407)
- evodiamine inhibits the reaction [Nitroglycerin results in increased expression of FOS mRNA] (PMID 32147481)
- evodiamine inhibits the reaction [Nitroglycerin results in increased expression of and results in increased phosphorylation of GRIA1 protein] (PMID 32147481)
- evodiamine inhibits the reaction [Uric Acid results in increased expression of IL18 protein] (PMID 37555854)
- evodiamine inhibits the reaction [Uric Acid results in increased expression of IL1B protein] (PMID 37555854)
- evodiamine inhibits the reaction [TGFB1 protein results in increased phosphorylation of and results in increased activity of MAPK1 protein] (PMID 28303407)
- evodiamine inhibits the reaction [TGFB1 protein results in increased phosphorylation of and results in increased activity of MAPK3 protein] (PMID 28303407)
- evodiamine inhibits the reaction [Bortezomib results in increased phosphorylation of MAPK8 protein] (PMID 38010754)
- evodiamine inhibits the reaction [Uric Acid results in increased expression of NLRP3 protein] (PMID 37555854)
- evodiamine inhibits the reaction [Uric Acid results in increased expression of PYCARD protein] (PMID 37555854)
- evodiamine inhibits the reaction [TGFB1 protein results in increased phosphorylation of and results in increased activity of SMAD2 protein] (PMID 28303407)
- evodiamine inhibits the reaction [TGFB1 protein results in increased phosphorylation of and results in increased activity of SMAD3 protein] (PMID 28303407)
- evodiamine inhibits the reaction [TGFB1 protein affects the localization of SMAD4 protein] (PMID 28303407)
- evodiamine inhibits the reaction [Uric Acid results in increased expression of TNF protein] (PMID 37555854)
- evodiamine inhibits the reaction [Uric Acid results in increased expression of TXNIP protein] (PMID 37555854)

Effects on cell and tissue processes:
- evodiamine inhibits the reaction [Nitroglycerin results in increased behavioral response to formalin induced pain], in Foot (PMID 32147481)
- Anisomycin inhibits the reaction [evodiamine inhibits the reaction [Bortezomib results in decreased cell population proliferation]], in Ganglia, Spinal, Neurons (PMID 38010754)
- Anisomycin inhibits the reaction [evodiamine inhibits the reaction [Bortezomib results in decreased cell population proliferation]], in Schwann Cells, Cell Line, Transformed (PMID 38010754)
- evodiamine inhibits the reaction [Bortezomib results in decreased cell population proliferation], in Ganglia, Spinal, Neurons (PMID 38010754)
- evodiamine inhibits the reaction [Bortezomib results in decreased cell population proliferation], in Schwann Cells, Cell Line, Transformed (PMID 38010754)
- Anisomycin inhibits the reaction [evodiamine inhibits the reaction [[Bortezomib affects cellular iron ion homeostasis] which results in increased abundance of Iron]], in Ganglia, Spinal, Neurons (PMID 38010754)
- Anisomycin inhibits the reaction [evodiamine inhibits the reaction [[Bortezomib affects cellular iron ion homeostasis] which results in increased abundance of Iron]], in Schwann Cells, Cell Line, Transformed (PMID 38010754)
- evodiamine inhibits the reaction [[Bortezomib affects cellular iron ion homeostasis] which results in increased abundance of Iron], in Ganglia, Spinal, Neurons (PMID 38010754)
- evodiamine inhibits the reaction [[Bortezomib affects cellular iron ion homeostasis] which results in increased abundance of Iron], in Schwann Cells, Cell Line, Transformed (PMID 38010754)
- evodiamine inhibits the reaction [Bortezomib results in decreased cellular metabolic process], in Ganglia, Spinal, Neurons (PMID 38010754)
- evodiamine inhibits the reaction [Bortezomib results in decreased cellular metabolic process], in Schwann Cells, Cell Line, Transformed (PMID 38010754)
- Anisomycin inhibits the reaction [evodiamine inhibits the reaction [[Bortezomib results in increased detection of oxidative stress] which results in decreased abundance of Glutathione]], in Ganglia, Spinal, Neurons (PMID 38010754)
- Anisomycin inhibits the reaction [evodiamine inhibits the reaction [[Bortezomib results in increased detection of oxidative stress] which results in decreased abundance of Glutathione]], in Schwann Cells, Cell Line, Transformed (PMID 38010754)
- Anisomycin inhibits the reaction [evodiamine inhibits the reaction [[Bortezomib results in increased detection of oxidative stress] which results in increased abundance of Malondialdehyde]], in Ganglia, Spinal, Neurons (PMID 38010754)
- Anisomycin inhibits the reaction [evodiamine inhibits the reaction [[Bortezomib results in increased detection of oxidative stress] which results in increased abundance of Malondialdehyde]], in Schwann Cells, Cell Line, Transformed (PMID 38010754)
- Anisomycin inhibits the reaction [evodiamine inhibits the reaction [[Bortezomib results in increased detection of oxidative stress] which results in increased abundance of Reactive Oxygen Species]], in Ganglia, Spinal, Neurons (PMID 38010754)
- Anisomycin inhibits the reaction [evodiamine inhibits the reaction [[Bortezomib results in increased detection of oxidative stress] which results in increased abundance of Reactive Oxygen Species]], in Schwann Cells, Cell Line, Transformed (PMID 38010754)
- evodiamine inhibits the reaction [[Bortezomib results in increased detection of oxidative stress] which results in decreased abundance of Glutathione], in Ganglia, Spinal, Neurons (PMID 38010754)
- evodiamine inhibits the reaction [[Bortezomib results in increased detection of oxidative stress] which results in decreased abundance of Glutathione], in Schwann Cells, Cell Line, Transformed (PMID 38010754)
- evodiamine inhibits the reaction [[Bortezomib results in increased detection of oxidative stress] which results in increased abundance of Malondialdehyde], in Ganglia, Spinal, Neurons (PMID 38010754)
- evodiamine inhibits the reaction [[Bortezomib results in increased detection of oxidative stress] which results in increased abundance of Malondialdehyde], in Schwann Cells, Cell Line, Transformed (PMID 38010754)
- evodiamine inhibits the reaction [[Bortezomib results in increased detection of oxidative stress] which results in increased abundance of Reactive Oxygen Species], in Ganglia, Spinal, Neurons (PMID 38010754)
- evodiamine inhibits the reaction [[Bortezomib results in increased detection of oxidative stress] which results in increased abundance of Reactive Oxygen Species], in Schwann Cells, Cell Line, Transformed (PMID 38010754)
- evodiamine inhibits the reaction [Nitroglycerin results in increased detection of temperature stimulus involved in sensory perception of pain], in Tail (PMID 32147481)
- evodiamine results in decreased detection of temperature stimulus involved in sensory perception of pain, in Tail (PMID 32147481)
- Anisomycin inhibits the reaction [evodiamine inhibits the reaction [Bortezomib results in increased ferroptosis]], in Ganglia, Spinal, Neurons (PMID 38010754)
- Anisomycin inhibits the reaction [evodiamine inhibits the reaction [Bortezomib results in increased ferroptosis]], in Schwann Cells, Cell Line, Transformed (PMID 38010754)
- evodiamine inhibits the reaction [Bortezomib results in increased ferroptosis], in Ganglia, Spinal, Neurons (PMID 38010754)
- evodiamine inhibits the reaction [Bortezomib results in increased ferroptosis], in Schwann Cells, Cell Line, Transformed (PMID 38010754)
- [evodiamine inhibits the reaction [TGFB1 protein results in increased fibroblast activation]] which results in decreased myofibroblast differentiation, in Heart, Fibroblasts, Cells, Cultured (PMID 28303407)
- evodiamine inhibits the reaction [Uric Acid results in increased leukocyte migration involved in inflammatory response], in Joints, Synovial Membrane (PMID 37555854)
- evodiamine inhibits the reaction [[Uric Acid results in increased lipid oxidation] which results in increased abundance of Malondialdehyde], in Serum (PMID 37555854)
- evodiamine inhibits the reaction [[Nitroglycerin affects nitric oxide metabolic process] which results in increased abundance of Nitric Oxide], in Serum (PMID 32147481)
- evodiamine inhibits the reaction [TGFB1 protein results in increased positive regulation of fibroblast proliferation], in Heart, Fibroblasts, Cells, Cultured (PMID 28303407)
- evodiamine inhibits the reaction [[Uric Acid results in increased reactive oxygen species metabolic process] which results in increased abundance of Reactive Oxygen Species], in Joints, Synovial Membrane (PMID 37555854)
- evodiamine inhibits the reaction [Uric Acid results in decreased superoxide dismutase activity], in Serum (PMID 37555854)
- evodiamine inhibits the reaction [Uric Acid results in increased xanthine oxidase activity], in Serum (PMID 37555854)
